Relations of Homo sapiens RBM19 in Comparative Toxicogenomics Database, through Pathway Commons

RBM19 is affected by 4,4'-sulfonyldiphenol [PMID 31601247]; Aflatoxin B2 alpha [PMID 30157460]; Arsenic [PMID 25304211]; CH-223191 [PMID 28655636]; FR900359 [PMID 37730182]; Resveratrol [PMID 23557933]; acrylamide [PMID 32763439]; aflatoxin B1 [PMID 30157460]; aristolochic acid A [PMID 33212167]; benzo[a]pyrene [PMID 27901495]; benzo[e]pyrene [PMID 30157460]; bisphenol A [PMID 31601247]; cisplatin [PMID 27594783]; copper(II) sulfate [PMID 19549813]; cyclosporin A [PMID 20106945]; cylindrospermopsin [PMID 24921660]; dicrotophos [PMID 28302478]; doxorubicin [PMID 29803840]; methapyrilene [PMID 30157460]; methylarsonous acid [PMID 23487506]; ozone [PMID 35430440]; paracetamol [PMID 26690555]; quercetin [PMID 21632981]; ribonucleotide; silicon dioxide [PMID 25351596].
RBM19 is affected by valproic acid [PMID 23179753, 28001369, 37505509].